Curated chemical-gene interactions, Comparative Toxicogenomics Database
Organism: Cervus elaphus

Effects on cell and tissue processes:
- [Industrial Waste results in decreased inorganic ion homeostasis] which results in increased abundance of the compound, in Liver (PMID 23344983)

Compound: Copper (MeSH D003300)
